EC 3.5.1.60: N-(long-chain-acyl)ethanolamine deacylase (BRENDA) (part 2 of 3)
Reaction: N-(long-chain-acyl)ethanolamine + H2O = a long-chain carboxylate + ethanolamine
pH optimum in Rattus norvegicus: 9 [Schmid 1985]; 10.5 (reverse reaction) [Schmid 1985]; 5 (assay at) [Yamano 2012, Li 2012]; 5 [Bandiera 2014]; 8 (assay at) [Ribeiro 2015]; 4.5 (assay at) [Zhou 2019a]
pH range in Rattus norvegicus: 5-9 [Schmid 1985]
Temperature optimum in Rattus norvegicus: 37 °C (assay at) [Schmid 1985, Yamano 2012, Li 2012, Ribeiro 2015, Zhou 2019a]
Stability in Rattus norvegicus: bovine serum albumin stabilizes [Schmid 1985]
Storage in Rattus norvegicus: -40°C, solubilized enzyme, stable for several weeks [Schmid 1985]
Cloning in Rattus norvegicus: expressed in COS-7 cells [Hansen 1998]; recombinant overexpression in HEK-293 cell membranes [Bandiera 2014]; recombinant expression of the enzyme in HEK-293 cells [Li 2012]; gene Naaa, stable transfection and functional recombinant expression in HEK-293 cells [Ribeiro 2015]; recombinant enzyme overexpression in HEK-293 cells [Zhou 2019a]
Purification in Rattus norvegicus: partial [Schmid 1985]
Application in Rattus norvegicus: drug development (the enzyme is a target for drug design) [Bandiera 2014]; pharmacology (NAAA inhibitor F215 is a therapeutic agent for osteoarthritis. The therapeutic effects of F215 are blocked by the PPAR-alpha antagonist MK886) [Zhou 2019b]
Names used in Rattus norvegicus: N-acylethanolamine-hydrolyzing acid amidase [Yamano 2012]; NAAA [Yamano 2012, Bandiera 2014, Li 2012, Ribeiro 2015, Romeo 2015, Li 2017, Zhou 2019a, Sagheddu 2019, Zhou 2019b]; NAE-hydrolyzing acid amidase [Yamano 2012]; N-acylethanolamine acid amidase [Bandiera 2014, Ribeiro 2015, Romeo 2015, Li 2017, Zhou 2019a, Sagheddu 2019]; N-acylethanolaminehydrolyzing acid amidase [Li 2012]; acylethanolamine acid amidase [Zhou 2019b]

Protein in Homo sapiens: studied in [Hansen 1998]; NAAA (Q02083) [Fiasella 2014, West 2012a, Bandiera 2014, West 2012b, Ribeiro 2015, Romeo 2015, Sakura 2016, Vago 2017, Petracca 2017, Sagheddu 2019, Zhou 2019b, Gorelik 2018]
Natural substrates and products in Homo sapiens: N-acylethanolamine acid amidase is a cysteine amidase that hydrolyzes saturated or monounsaturated fatty acid ethanolamides, such as palmitoylethanolamide and oleoylethanolamide [Bandiera 2014]; oleoylethanolamide + H2O -> oleic acid + ethanolamine [Bandiera 2014]; palmitoylethanolamide + H2O -> palmitic acid + ethanolamine [Bandiera 2014]; oleoylethanolamide + H2O -> oleate + ethanolamine [Ribeiro 2015]; palmitoylethanolamide + H2O -> palmitate + ethanolamine [Ribeiro 2015, Sakura 2016]; N-alpha-linolenoylethanolamide + H2O -> alpha-linoleate + ethanolamine [Vago 2017]; N-arachidonoylethanolamide + H2O -> arachidonate + ethanolamine [Vago 2017]; N-eicosapentaenoylethanolamide + H2O -> eicosapentanoate + ethanolamine [Vago 2017]; N-linoleoylethanolamide + H2O -> linoleate + ethanolamine [Vago 2017]; N-oleoylethanolamide + H2O -> oleate + ethanolamine [Vago 2017, Sagheddu 2019]; N-palmitoylethanolamide + H2O -> palmitate + ethanolamine [Vago 2017, Sagheddu 2019, Gorelik 2018]; N-stearoylethanolamide + H2O -> stearate + ethanolamine [Vago 2017]
Substrates and products in Homo sapiens: N-(4-methylcoumarin)palmitamide + H2O -> palmitic acid + 7-amino-4-methylcoumarin [Fiasella 2014, West 2012a, West 2012b]; palmitoylethanolamide + H2O -> palmitic acid + ethanolamine [West 2012a]; N-palmitoylethanolamine + H2O -> palmitic acid + ethanolamine [West 2012b]
Activators (+) in Homo sapiens: the enzyme is proteolytically activated by an autocatalytic step under acidic conditions where the polypeptide is cleaved into two chains [West 2012a]
Inhibitors (-) in Homo sapiens: (7E)-N-[(3S)-2-oxoazetidin-3-yl]non-7-enamide [Fiasella 2014]; (Z)-N-[(S)-2-oxoazetidin-3-yl]non-3-enamide [Fiasella 2014]; 1-heptyl-3-[(S)-2-oxoazetidin-3-yl]urea [Fiasella 2014]; 2,2-dimethyl-N-[(3S)-2-oxoazetidin-3-yl]nonanamide [Fiasella 2014]; 2-methyl-N-[(3S)-2-oxoazetidin-3-yl]nonanamide [Fiasella 2014]; 3-amino-N-nonanoyl-L-alanine [Fiasella 2014]; 4-butyl-N-[(S)-2-oxoazetidin-3-yl]benzamide [Fiasella 2014]; 5-phenylpentyl N-[(2S,3R)-2-methyl-4-oxo-oxetan-3-yl]-carbamate [Fiasella 2014]; 7-cyclohexyl-N-[(3S)-2-oxoazetidin-3-yl]heptanamide [Fiasella 2014]; heptyl N-[(S)-2-oxoazetidin-3-yl]carbamate [Fiasella 2014]; synthesis and evaluation of a series of N-(2-oxoazetidin-3-yl)amides as a novel class of enzyme inhibitors with good potency and improved physicochemical properties, suitable for systemic administration. No inhibition by 3-phenyl-N-[(S)-2-oxoazetidin-3-yl]propanamide, N-[(3S)-2-oxoazetidin-3-yl][1,1'-biphenyl]-4-carboxamide, N-(2-oxocyclobutyl)nonanamide, N-(azetidin-3-yl)nonanamide, 3-amino-N-nonanoyl-L-alanine, N-[(3S)-2-oxopyrrolidin-3-yl]nonanamide, N-[(S)-1-methyl-2-oxo-azetidin-3-yl]nonanamide, N-methyl-N-[(S)-2-oxoazetidin-3-yl]nonanamide, and (S)-3-(nonylamino)azetidin-2-one [Fiasella 2014]; N-(2-oxocyclobutyl)nonanamide [Fiasella 2014]; N-(azetidin-3-yl)nonanamide [Fiasella 2014]; N-[(3R)-2-oxoazetidin-3-yl]nonanamide [Fiasella 2014]; N-[(3S)-2-oxoazetidin-3-yl]-4-phenylbutanamide [Fiasella 2014]; N-[(3S)-2-oxoazetidin-3-yl]-5-phenylpentanamide [Fiasella 2014]; N-[(3S)-2-oxoazetidin-3-yl]-6-phenylhexanamide [Fiasella 2014]; N-[(3S)-2-oxoazetidin-3-yl]decanamide [Fiasella 2014]; N-[(3S)-2-oxoazetidin-3-yl]heptanamide [Fiasella 2014]; N-[(3S)-2-oxoazetidin-3-yl]nonanamide [Fiasella 2014, Ribeiro 2015]; N-[(3S)-2-oxoazetidin-3-yl]octanamide [Fiasella 2014]; N-[(3S)-2-oxoazetidin-3-yl]undecanamide [Fiasella 2014]; N-[(S)-2-oxoazetidin-3-yl]-6-phenylhexanamide [Fiasella 2014]; selective alkylation of the enzyme's cysteine residues results in almost complete loss of activity [West 2012a]; ([1,1'-biphenyl]-4-yl)methyl [(2S,3R)-2-methyl-4-oxooxetan-3-yl]carbamate (inhibition through a rapid and noncompetitive mechanism, partially reversible inhibition. The compound reacts with the catalytically active N-terminal Cys126 of human enzyme to form a thioester bond) [Bandiera 2014]; 1-isothiocyanatopentadecane (a potent, competitive, selective, and reversible inhibitor) [Bandiera 2014]; 3-(benzyloxy)propyl [(2S,3R)-2-methyl-4-oxooxetan-3-yl]carbamate [Bandiera 2014]
Inhibitors (-) in Homo sapiens: 5-cyclohexylpentyl [(2S,3R)-2-methyl-4-oxooxetan-3-yl]carbamate [Bandiera 2014]; 5-phenylpentyl [(2S,3R)-2-methyl-4-oxooxetan-3-yl]carbamate [Bandiera 2014]; cyclobutanol (41% inhibition at 0.05 mM) [Bandiera 2014]; Cyclopentanol (85% inhibition at 0.05 mM) [Bandiera 2014]; cyclopentyl hexadecanoate (competitive inhibition) [Bandiera 2014]; N-pentadecylcyclohexancarboxamide (a potent and selective inhibitor) [Bandiera 2014]; palmitic acid retro-amides N-pentadecylbenzamide (a potent and selective inhibitor) [Bandiera 2014]; 1-isothiocyanatopentadecane (a potent, selective and reversible inhibitor) [West 2012b]; 5-((biphenyl-4-yl)methyl)-N,N-dimethyl-2H-tetrazole-2-carboxamide (inhibits the enzyme in a covalent and irreversible manner) [West 2012b]; mechanism of inactivation of human enzyme N-acylethanolamine-hydrolyzing acid amidase with selected inhibitors identified in a fluorescent based assay developed for characterization of both reversible and irreversible inhibitors, kinetic analysis using MALDI-TOF mass spectroscopy, molecular modeling, overview [West 2012b]; N-benzyloxycarbonyl-L-serine beta-lactone (inhibits the enzyme in a covalent and irreversible manner) [West 2012b]; 4-cyclohexylbutyl-N-[(R)-2-oxoazetidin-3-yl]carbamate [Ribeiro 2015]; 4-cyclohexylbutyl-N-[(S)-2-oxoazetidin-3-yl]carbamate (it blocks enzyme NAAA by covalently binding to the enzyme's catalytic cysteine and displays pronounced antiinflammatory properties in human macrophages) [Ribeiro 2015]; 5-phenylpentyl-N-[(2S,3R)-2-methyl-4-oxo-oxetan-3-yl]carbamate [Ribeiro 2015]; inhibitor desing and synthesis of a class of beta-lactam derivatives that are potent, selective, and systemically active inhibitors of intracellular NAAA activity, reaction mechanisms via acylation or alkylation of the enzyme, overview [Ribeiro 2015]; N-[(3S)-2-oxooxetan-3-yl]-3-phenylpropanamide [Ribeiro 2015]; 4-cyclohexylbutyl-N-[(S)-2-oxoazetidin-3-yl]carbamate (ARN726, the enzyme inhibitor exerts systemic anti-inflammatory effects in mouse models of lung inflammation) [Romeo 2015]; 5-phenylpentyl-N-[(2S,3R)-2-methyl-4-oxo-oxetan-3-yl]carbamate (ARN077, the enzyme inhibitor is active in vivo by topical administration in rodent models of hyperalgesia and allodynia) [Romeo 2015]; inhibitor binding analysis using purified and activated human enzyme hNAAA coupled to an azide-PEG3-biotin conjugate to its terminal alkyne using click chemistry, and visualization of protein bands using streptavidin-horseradish peroxidase (HRP) [Romeo 2015]
Inhibitors (-) in Homo sapiens: undec-10-ynyl-N-[(3S)-2-oxoazetidin-3-yl]carbamate (ARN14686, design and validation of this derivative of ARN726 as activity-based protein profiling (ABPP) probe for the in vivo detection of NAAA) [Romeo 2015]; (2R)-2-hydroxy-N-pentadecyl-2-phenylacetamide [Vago 2017]; (2S)-2-hydroxy-N-pentadecyl-2-phenylacetamide [Vago 2017]; 2,5-dihydroxy-N-pentadecylbenzamide [Vago 2017]; 2-hydroxy-N-pentadecylbenzamide [Vago 2017]; identification of N-acylethanolamine-hydrolyzing acid amidase inhibitors able to reduce cell proliferation and migration and cause cell death on different bladder cancer cell lines. Inhibitor design of NAAA palmitic acid-retroamide inhibitors, synthesis, and characterization. Fluorescence high-throughput screening method set-up on human recombinant NAAA, using non-fluorescent but fluorogenic N-(4-methylcoumarin)palmitamide (PAMCA), that also allows to characterize the mechanism of inhibition. Reversibility of the inhibition. The NAAA inhibitors affect bladder cancer cells viability, they can be effective in inducing tumor cell death. But the inhibitors are differently effective of the different cell lines, overview [Vago 2017]; N-pentadecylbenzamide [Vago 2017]; N-pentadecylbutanamide [Vago 2017]; N-pentadecylnaphthalene-2-carboxamide [Vago 2017]; N-pentadecylpyridine-4-carboxamide [Vago 2017]; (2S)-2-hydroxy-N-pentadecyl-2-phenylacetamide (a covalent beta-lactam) [Petracca 2017]; 2,5-dihydroxy-N-pentadecylbenzamide (a non-covalent inhibitor) [Petracca 2017]; 4-cyclohexylbutyl [(3S)-2-oxoazetidin-3-yl]carbamate (a serine-derived beta-lactam CC-ABP, competitive) [Petracca 2017]; 4-cyclohexylbutyl-N-[(S)-2-oxoazetidin-3-yl]carbamate [Petracca 2017]; 5-(4-(4-(5,5-difluoro-1,3,7,9-tetramethyl-5H-4l4,5l4-dipyrrolo[1,2-c:2',1'-f][1,3,2]diazaborinin-10-yl)butyl)-1H-1,2,3-triazol-1-yl)pentyl ((2S,3S)-2-methyl-1-(4-(methylsulfonyl)phenoxy)-4-oxoazetidin-3-yl)carbamate (a N-O-substituted beta-lactam BODIPY-ABP, almost complete inhibition of enzyme NAAA) [Petracca 2017]; 5-(norbornan-2-ylmethoxy)pentyl N-[(2S,3S)-2-methyl-1-(4-methylsulfonylphenoxy)-4-oxo-azetidin-3-yl]carbamate (a norbornene-derived beta-lactam) [Petracca 2017]; 5-azidopentyl N-[(2S,3S)-2-methyl-1-(4-methylsulfonylphenoxy)-4-oxo-azetidin-3-yl]carbamate (an azide-beta-lactam) [Petracca 2017]; development of two unprecedented NAAA-reactive activity-based probes as research tools for application in the discovery of inhibitors and for the in-depth characterization of NAAA in its cellular environment. Assay with lysosome-enriched extracts from hNAAA-overexpressing HEK-293 cells [Petracca 2017]
Inhibitors (-) in Homo sapiens: N-pentadecylpyridine-4-carboxamide (a covalent beta-lactam) [Petracca 2017]; tert-butyl ((2S,3S)-2-methyl-1-(4-(methylsulfonyl)phenoxy)-4-oxoazetidin-3-yl)carbamate [Petracca 2017]; 3,5-dichloro-4-nitropyridine (AM11095, synthetis of the specific brain permeable NAAA inhibitor, a slowly reversible NAAA inhibitor) [Sagheddu 2019]; 3-[6-(3-chlorophenyl)hexanoyl]-1,3-oxazolidin-2-one (i.e. F215, the NAAA inhibitor F215 is a therapeutic agent for osteoarthritis) [Zhou 2019b]; 4-cyclohexylbutyl-N-[(S)-2-oxoazetidin-3-yl]carbamate (ARN726, a beta-lactam that irreversibly reacts with Cys126) [Gorelik 2018]; NAAA inhibitors block the substrate-binding site [Gorelik 2018]; [2-(ethylsulfonyl)phenyl][(2S)-4-(6-fluoro-1,3-benzothiazol-2-yl)-2-methylpiperazin-1-yl]methanone (ARN19702, a noncovalent benzothiazole-piperazine derivative) [Gorelik 2018]
Ki in Homo sapiens: 0.000013 mM for 5-((biphenyl-4-yl)methyl)-N,N-dimethyl-2H-tetrazole-2-carboxamide (recombinant enzyme, pH not specified in the publication, 37°C) [West 2012b]; 0.0013 mM for N-benzyloxycarbonyl-L-serine beta-lactone (recombinant enzyme, pH not specified in the publication, 37°C) [West 2012b]; inhibition kinetic analysis [Ribeiro 2015]
IC50 in Homo sapiens: 0.0001 mM for N-[(3S)-2-oxoazetidin-3-yl]undecanamide (pH 5.0, 37°C) [Fiasella 2014]; 0.00022 mM for 2-methyl-N-[(3S)-2-oxoazetidin-3-yl]nonanamide (pH 5.0, 37°C) [Fiasella 2014]; 0.00024 mM for heptyl N-[(S)-2-oxoazetidin-3-yl]carbamate (pH 5.0, 37°C) [Fiasella 2014]; 0.00024 mM for N-[(3S)-2-oxoazetidin-3-yl]decanamide (pH 5.0, 37°C) [Fiasella 2014]; 0.00028 mM for 7-cyclohexyl-N-[(3S)-2-oxoazetidin-3-yl]heptanamide (pH 5.0, 37°C) [Fiasella 2014]; 0.00034 mM for N-[(3S)-2-oxoazetidin-3-yl]nonanamide (pH 5.0, 37°C) [Fiasella 2014]; 0.0006 mM for N-[(3S)-2-oxoazetidin-3-yl]-6-phenylhexanamide (pH 5.0, 37°C) [Fiasella 2014]; 0.00076 mM for 2,2-dimethyl-N-[(3S)-2-oxoazetidin-3-yl]nonanamide (pH 5.0, 37°C) [Fiasella 2014]; 0.0019 mM for N-[(3S)-2-oxoazetidin-3-yl]octanamide (pH 5.0, 37°C) [Fiasella 2014]; 0.00309 mM for (7E)-N-[(3S)-2-oxoazetidin-3-yl]non-7-enamide (pH 5.0, 37°C) [Fiasella 2014]; 0.0039 mM for (Z)-N-[(S)-2-oxoazetidin-3-yl]non-3-enamide (pH 5.0, 37°C) [Fiasella 2014]; 0.00576 mM for 1-heptyl-3-[(S)-2-oxoazetidin-3-yl]urea (pH 5.0, 37°C) [Fiasella 2014]; 0.0121 mM for N-[(S)-2-oxoazetidin-3-yl]-6-phenylhexanamide (pH 5.0, 37°C) [Fiasella 2014]; 0.0138 mM for 4-butyl-N-[(S)-2-oxoazetidin-3-yl]benzamide (pH 5.0, 37°C) [Fiasella 2014]; 0.027 mM for N-[(3S)-2-oxoazetidin-3-yl]heptanamide (pH 5.0, 37°C) [Fiasella 2014]; 0.0272 mM for N-[(3S)-2-oxoazetidin-3-yl]-5-phenylpentanamide (pH 5.0, 37°C) [Fiasella 2014]; 0.05 mM for 5-phenylpentyl N-[(2S,3R)-2-methyl-4-oxo-oxetan-3-yl]-carbamate (pH 4.5, 37°C) [Fiasella 2014]; 0.0734 mM for N-[(3S)-2-oxoazetidin-3-yl]-4-phenylbutanamide (pH 5.0, 37°C) [Fiasella 2014]; 0.0745 mM for N-[(3R)-2-oxoazetidin-3-yl]nonanamide (pH 5.0, 37°C) [Fiasella 2014]; 0.000007 mM for ([1,1'-biphenyl]-4-yl)methyl [(2S,3R)-2-methyl-4-oxooxetan-3-yl]carbamate (pH and temperature not specified in the publication) [Bandiera 2014]; 0.000007 mM for 5-phenylpentyl [(2S,3R)-2-methyl-4-oxooxetan-3-yl]carbamate (pH and temperature not specified in the publication) [Bandiera 2014]; 0.00035-0.0006 mM for 1-isothiocyanatopentadecane (pH and temperature not specified in the publication) [Bandiera 2014]; 0.01 mM for cyclopentyl hexadecanoate (pH and temperature not specified in the publication) [Bandiera 2014]; 0.0000072 mM for 5-((biphenyl-4-yl)methyl)-N,N-dimethyl-2H-tetrazole-2-carboxamide (recombinant enzyme with substrate N-palmitoylethanolamine, pH not specified in the publication, 37°C) [West 2012b]; 0.0000077 mM for 5-((biphenyl-4-yl)methyl)-N,N-dimethyl-2H-tetrazole-2-carboxamide (recombinant enzyme with substrate N-(4-methyl coumarin)palmitamide, pH not specified in the publication, 37°C) [West 2012b]
IC50 in Homo sapiens: 0.00035 mM for 1-isothiocyanatopentadecane (recombinant enzyme with substrate N-(4-methyl coumarin)palmitamide, pH not specified in the publication, 37°C) [West 2012b]; 0.0006 mM for 1-isothiocyanatopentadecane (recombinant enzyme with substrate N-palmitoylethanolamine, pH not specified in the publication, 37°C) [West 2012b]; 0.0017 mM for N-benzyloxycarbonyl-L-serine beta-lactone (recombinant enzyme with substrate N-(4-methyl coumarin)palmitamide, pH not specified in the publication, 37°C) [West 2012b]; 0.0019 mM for N-benzyloxycarbonyl-L-serine beta-lactone (recombinant enzyme with substrate N-palmitoylethanolamine, pH not specified in the publication, 37°C) [West 2012b]; 0.000006 mM for undec-10-ynyl-N-[(3S)-2-oxoazetidin-3-yl]carbamate (pH and temperature not specified in the publication) [Romeo 2015]; 0.000007 mM for 5-phenylpentyl-N-[(2S,3R)-2-methyl-4-oxo-oxetan-3-yl]carbamate (pH and temperature not specified in the publication) [Romeo 2015]; 0.000027 mM for 4-cyclohexylbutyl-N-[(S)-2-oxoazetidin-3-yl]carbamate (pH and temperature not specified in the publication) [Romeo 2015]; 0.011 mM for 2-hydroxy-N-pentadecylbenzamide (pH and temperature not specified in the publication) [Vago 2017]; 0.02 mM for (2R)-2-hydroxy-N-pentadecyl-2-phenylacetamide (pH and temperature not specified in the publication) [Vago 2017]; 0.034 mM for N-pentadecylbutanamide (pH and temperature not specified in the publication) [Vago 2017]; 0.038 mM for 2,5-dihydroxy-N-pentadecylbenzamide (pH and temperature not specified in the publication) [Vago 2017]; 0.045 mM for N-pentadecylbenzamide (pH and temperature not specified in the publication) [Vago 2017]; 0.078 mM for (2S)-2-hydroxy-N-pentadecyl-2-phenylacetamide (pH and temperature not specified in the publication) [Vago 2017]; 0.098 mM for N-pentadecylpyridine-4-carboxamide (pH and temperature not specified in the publication) [Vago 2017]; 0.1 mM for N-pentadecylnaphthalene-2-carboxamide (above, pH and temperature not specified in the publication) [Vago 2017]; 0.000006 mM for (2S)-2-hydroxy-N-pentadecyl-2-phenylacetamide (pH 7.4, 37°C) [Petracca 2017]; 0.00006 mM for 5-(norbornan-2-ylmethoxy)pentyl N-[(2S,3S)-2-methyl-1-(4-methylsulfonylphenoxy)-4-oxo-azetidin-3-yl]carbamate (pH 7.4, 37°C) [Petracca 2017]; 0.000073 mM for 4-cyclohexylbutyl-N-[(S)-2-oxoazetidin-3-yl]carbamate (pH 7.4, 37°C) [Petracca 2017]; 0.00023 mM for 2,5-dihydroxy-N-pentadecylbenzamide (pH 7.4, 37°C) [Petracca 2017]; 0.00035 mM for 5-(4-(4-(5,5-difluoro-1,3,7,9-tetramethyl-5H-4l4,5l4-dipyrrolo[1,2-c:2',1'-f][1,3,2]diazaborinin-10-yl)butyl)-1H-1,2,3-triazol-1-yl)pentyl ((2S,3S)-2-methyl-1-(4-(methylsulfonyl)phenoxy)-4-oxoazetidin-3-yl)carbamate (pH 7.4, 37°C) [Petracca 2017]
IC50 in Homo sapiens: 0.0004 mM for N-pentadecylpyridine-4-carboxamide (pH 7.4, 37°C) [Petracca 2017]; 0.00002 mM for 3,5-dichloro-4-nitropyridine (pH and temperature not specified in the publication) [Sagheddu 2019]; 0.00023 mM for [2-(ethylsulfonyl)phenyl][(2S)-4-(6-fluoro-1,3-benzothiazol-2-yl)-2-methylpiperazin-1-yl]methanone (pH 4.5, 37°C, recombinant enzyme) [Gorelik 2018]
KM in Homo sapiens: Michaelis-Menten kinetics [West 2012a]; 0.0062 mM for N-(4-methylcoumarin)palmitamide (pH 4.5, 37°C) [West 2012a]; 0.021 mM for palmitoylethanolamide (pH 4.5, 37°C) [West 2012a]; 0.0062 mM for N-(4-methylcoumarin)palmitamide (recombinant enzyme, pH not specified in the publication, 37°C) [West 2012b]; 0.021 mM for N-palmitoylethanolamine (recombinant enzyme, pH not specified in the publication, 37°C) [West 2012b]
Function in Homo sapiens: evolution (the enzyme is a cysteine amidase that belongs to the N-terminal nucleophile (Ntn) family of enzymes and is characterized by a conserved amino acid catalytic triad Cys, Arg, and Asp) [Fiasella 2014]; the catalytic triad, is formed by cysteine, aspartate and arginine [West 2012a]; physiological function (N-acylethanolamine-hydrolyzing acid amidase is a lysosomal enzyme that primarily degrades palmitoylethanolamine, a lipid amide that inhibits inflammatory responses) [West 2012a]; evolution (the enzyme is a cysteine hydrolase belonging to the N-terminalnucleophile (Ntn) family of enzymes) [Bandiera 2014]; malfunction (enzyme inhibitors may attenuate heat hyperalgesia and mechanical allodynia caused by local inflammation or nerve damage in animal models of pain and inflammation) [Bandiera 2014]; physiological function (the enzyme intracellularly breaks down the analgesic and anti-inflammatory mediator palmitoylethanolamide) [Bandiera 2014]; physiological function (N-acylethanolamine acid amidase (NAAA) is a lysosomal cysteine hydrolase involved in the degradation of saturated and monounsaturated fatty acid ethanolamides (FAEs), a family of endogenous lipid signaling molecules that includes oleoylethanolamide (OEA) and palmitoylethanolamide (PEA)) [Romeo 2015]; residues Leu325 and Thr335 are catalytically important for isozyme A, and the latter one is indispensable for the enzyme activity of NAAA [Sakura 2016]; physiological function (important role for NAAA in cell migration and in inducing tumor cell death promoting this enzyme as pharmacological target against bladder cancer) [Vago 2017]; physiological function (the enzyme is implicated in osteoarthritis progression) [Zhou 2019b]; the enzyme must disrupt the membrane to reach its embedded substrate, and helices alpha3 and alpha6 are likely candidates for this function [Gorelik 2018]
Localisation in Homo sapiens: lysosome (the enzyme is believed to be transported by the mannose-6-phosphate pathway to the acidic late endosomes and/or lysosomes) [West 2012a]; lysosome [Ribeiro 2015, Romeo 2015, Sakura 2016, Vago 2017, Petracca 2017, Sagheddu 2019, Gorelik 2018]; membrane (proposed membrane interactions via hydrophobic helices alpha3 and alpha6) [Gorelik 2018]
Source tissue in Homo sapiens: liver [Hansen 1998]; spleen [Fiasella 2014]; macrophage [Ribeiro 2015]; CMK cell [Sakura 2016]; DU-145 cell [Sakura 2016]; HEK-293 cell [Sakura 2016, Petracca 2017]; HeLa cell (low expression level) [Sakura 2016]; LNCaP cell (high expression level) [Sakura 2016]; MCF-7 cell [Sakura 2016]; all cell types examined express NAAA but its expression levels vary by cell type, expression patterns of splicing variants a1, a2, b2, and c2, overview. Splicing variants a1 and b2 show the highest and lowest expression levels, respectively, among the four variants in all of the prostate cells and other human cells [Sakura 2016]; PC-3 cell [Sakura 2016]; prostate gland [Sakura 2016]; prostate gland cancer cell (the total levels of NAAA mRNAs in androgen-sensitive cells like LNCaP are higher than those in androgen-insensitive cells) [Sakura 2016]; THP-1 cell (high expression level) [Sakura 2016]; 5637 cell [Vago 2017]; bladder [Vago 2017]; bladder transitional cell carcinoma cell [Vago 2017]; HT-1376 cell [Vago 2017]; RT-112 cell [Vago 2017]; RT-4 cell [Vago 2017]; brain [Sagheddu 2019]; cartilage [Zhou 2019b]; N-acylethanolamine acid amidase is expressed at high levels in immune cells [Gorelik 2018]
Post-translational modification in Homo sapiens: glycoprotein (4 glycosylation sites Asn37, Asn107, Asn309, and Asn333, N-linked oligosaccharides of approximately 1500 Da, all cleavable by peptide-N-glycosidase F) [West 2012a]; proteolytic modification (the glycoprotein undergoes removal of an N-terminal signal peptide after biosynthesis. Autocatalytic acid cleavage of the zymogen into alpha- and beta-subunits (14.6 and 33.3 kDa) activates the enzyme. Cys126 is essential for the proteolytic cleavage of the pro-enzyme) [West 2012a]; glycoprotein [Gorelik 2018]; proteolytic modification (self-proteolysis exposes the NAAA active site) [Gorelik 2018]
Variants in Homo sapiens: selective alkylation of the enzyme's cysteine residues results in almost complete loss of activity [West 2012a]; L325A (site-directed mutagenesis of isozyme A, the mutant shows reduced activity compared to wild-type) [Sakura 2016]; L325T (site-directed mutagenesis of isozyme A, the mutant shows reduced activity compared to wild-type) [Sakura 2016]; T335A (site-directed mutagenesis of isozyme A, the mutant is almost inactive) [Sakura 2016]; T335V (site-directed mutagenesis of isozyme A, the mutant is almost inactive) [Sakura 2016]; C116A (site-directed mutagenesis, inhibition of disulfide bridge formation) [Gorelik 2018]; N112S (site-directed mutagenesis, the mutation abolishes an N-linked glycosylation site) [Gorelik 2018]; N338S (site-directed mutagenesis, the mutation abolishes an N-linked glycosylation site4) [Gorelik 2018]
Subunits in Homo sapiens: heterodimer (1 * 10972, deglycosylated alpha-subunit, + 1 * 29659, deglycosylated beta-subunit, mass spectrometry, 1 * 14600 + 1 * 33000, alpha/beta heterodimer, SDS-PAGE) [West 2012a]; monomer (1 * 40593, deglycosylated zymogen, mass spectrometry) [West 2012a]; tryptic digestion and MALDI-TOF mass spectrometry fingerprinting gives evidence for the lack of a disulfide bond between subunits [West 2012a]; x * 26300, recombinant untagged isozyme A, SDS-PAGE, x * 24200, isozyme B, SDS-PAGE, x * 222000, isozyme C, SDS-PAGE [Sakura 2016]; heterotetramer (enzyme NAAA adopts an alphabetabetaalpha-fold with a helical alpha-subunit) [Gorelik 2018]
Molecular weight in Homo sapiens: 10972 Da (1 * 10972, deglycosylated alpha-subunit, + 1 * 29659, deglycosylated beta-subunit, mass spectrometry, 1 * 14600 + 1 * 33000, alpha/beta heterodimer, SDS-PAGE) [West 2012a]; 14600 Da (1 * 10972, deglycosylated alpha-subunit, + 1 * 29659, deglycosylated beta-subunit, mass spectrometry, 1 * 14600 + 1 * 33000, alpha/beta heterodimer, SDS-PAGE) [West 2012a]; 29659 Da (1 * 10972, deglycosylated alpha-subunit, + 1 * 29659, deglycosylated beta-subunit, mass spectrometry, 1 * 14600 + 1 * 33000, alpha/beta heterodimer, SDS-PAGE) [West 2012a]; 33000 Da (1 * 10972, deglycosylated alpha-subunit, + 1 * 29659, deglycosylated beta-subunit, mass spectrometry, 1 * 14600 + 1 * 33000, alpha/beta heterodimer, SDS-PAGE) [West 2012a]; 40593 Da (1 * 40593, deglycosylated zymogen, mass spectrometry) [West 2012a]; 45000 Da (gel filtration) [West 2012a]
pH optimum in Homo sapiens: 4.5 (assay at) [Fiasella 2014, West 2012a, Romeo 2015, Sakura 2016, Gorelik 2018]; 8 (assay at) [Ribeiro 2015]
Temperature optimum in Homo sapiens: 37 °C (assay at) [Fiasella 2014, West 2012a, West 2012b, Ribeiro 2015, Romeo 2015, Sakura 2016, Gorelik 2018]
Crystal structure in Homo sapiens: purified recombinnat enzyme C116A mutant in complex with ARN19702 and in presence of Triton X-100, X-ray diffraction structure determination and analysis at 3.0 A resolution [Gorelik 2018]
Cloning in Homo sapiens: expressed in COS-7 cells [Hansen 1998]; recombinant expression in HEK-293 cells [Fiasella 2014]; recombinant stable expression of the His6-tagged zymogen in HEK-293 cells, ammonium chloride treatment stimulates secretion of the lysosomal proteins from the HEK293 cells [West 2012a]; recombinant overexpression in HEK-293 cell membranes [Bandiera 2014]; recombinant expression of the C-terminally His6-tagged enzyme in HEK-293 cells [West 2012b]; gene Naaa, recombinant expression in HEK-293 cells [Ribeiro 2015]; recombinant expression of the enzyme in HEK-293 cells [Romeo 2015]; gene NAAA, genotyping, six splice variants (a1, b1, c1, a2, b2, and c2), whereof four major splice variants (a1, a2, b2, and c2) are identified in a human prostate cancer cell line LNCaP, they are composed of exons 1-11, exons 1-10 and 12, exons 1-9 and 12, and exons 1-8 and 12, respectively, quantitative PCR expression analysis, method development for individual quantification. Variants a1 and a2 encode the same full-length NAAA protein, which is catalytically active, while b2 and c2 are translated to C-terminally truncated proteins. Recombinant expression in HEK-293 cells. The truncated forms are detected as catalytically inactive precursor proteins, but not as mature forms, expression of N-terminally FLAG-tagged isoform A of human NAAA, corresponding to splice variant a1, in HEK-293 cells. The mature enzyme form loses the N-terminal FLAG tag [Sakura 2016]; gene NAAA, recombinant overexpression in HEK-293 cells [Petracca 2017]; recombinant expression of wild-type and mutant enzymes NAAA in Spodoptera frugiperda Sf9 insect cells via baculovirus transfection method, the enzyme is secreted. The endogenous signal peptide comprising the first 28-33 residues is replaced by the melittin signal peptide MKFLVNVALVFMVVYISYIYA followed by a His6-tag DRHHHHHHKL. Constructs encompassed residues 29-359 of NAAA of human enzyme [Gorelik 2018]
Purification in Homo sapiens: recombinant His6-tagged zymogen from HEK-293 cells by ammonium sulfate fractionation, dialysis, metal affinity chromatography, and again dialysis followed by ultrafiltration [West 2012a]; recombinant C-terminally His6-tagged enzyme from HEK-293 cells by nickel affinity chromatography [West 2012b]; recombinant His6-tagged wild-type and mutant enzymes from Spodoptera frugiperda Sf9 insect cells by nickel affinity chromatography, gel filtration, and anion exchange chromatography [Gorelik 2018]
Application in Homo sapiens: pharmacology (potential of blocking N-acylethanolamines like palmitoylethanolamide or N-arachidonlyethanolamine (anandamide) from enzymatic degradation via enzyme inhibition as a strategy for pain treatment) [West 2012a]; drug development (the enzyme is a target for drug design) [Bandiera 2014]; medicine (modulation of the tissue levels of palmitoylethanolamide by inhibition of enzymes responsible for the breakdown of this lipid mediator, including the N-acylethanolamine acid amidase, may represent therefore a therapeutic strategy for the treatment of pain and inflammation) [Bandiera 2014]; drug development (inhibitors against N-acylethanolamine-hydrolyzing acid amidase are promising tools against bladder cancer) [Vago 2017]; drug development (the cysteine hydrolase, N-acylethanolamine acid amidase (NAAA) is a promising target for analgesic and anti-inflammatory drugs) [Petracca 2017]; pharmacology (NAAA inhibitor F215 is a therapeutic agent for osteoarthritis. The therapeutic effects of F215 are blocked by the PPAR-alpha antagonist MK886) [Zhou 2019b]
Names used in Homo sapiens: N-acylethanolamine acid amidase [Fiasella 2014, Bandiera 2014, Ribeiro 2015, Romeo 2015, Sakura 2016, Petracca 2017, Sagheddu 2019, Gorelik 2018]; NAAA [Fiasella 2014, West 2012a, Bandiera 2014, Ribeiro 2015, Romeo 2015, Sakura 2016, Vago 2017, Petracca 2017, Sagheddu 2019, Zhou 2019b, Gorelik 2018]; N-acylethanolamine-hydrolyzing acid amidase [West 2012a, West 2012b, Vago 2017]; hNAAA [Petracca 2017]; acylethanolamine acid amidase [Zhou 2019b]

References:
[Schmid 1985] Schmid, P.C.; Zuzarte-Augustin, M.L.; Schmid, H.H.O. Properties of rat liver N-acylethanolamine amidohydrolase (1985), J. Biol. Chem., 260, 14145-14149.
[Hansen 1998] Hansen, H.; Lauritzen, L.; Moesgaard, B.; Strand, A.M.; Hansen, H. Formation of N-acyl-phoshatidylethanolamines and N-acylethanolamines: proposed role in neurotoxicity (1998), Biochem. Pharmacol., 55, 719-725.
[Yamano 2012] Yamano, Y.; Tsuboi, K.; Hozaki, Y.; Takahashi, K.; Jin, X.H.; Ueda, N.; Wada, A. Lipophilic amines as potent inhibitors of N-acylethanolamine-hydrolyzing acid amidase (2012), Bioorg. Med. Chem., 20, 3658-3665.
[Fiasella 2014] Fiasella, A.; Nuzzi, A.; Summa, M.; Armirotti, A.; Tarozzo, G.; Tarzia, G.; Mor, M.; Bertozzi, F.; Bandiera, T.; Piomelli, D. 3-Aminoazetidin-2-one derivatives as N-acylethanolamine acid amidase (NAAA) inhibitors suitable for systemic administration (2014), ChemMedChem, 9, 1602-1614.
[West 2012a] West, J.; Zvonok, N.; Whitten, K.; Wood, J.; Makriyannis, A. Mass spectrometric characterization of human N-acylethanolamine-hydrolyzing acid midase (2012), J. Proteome Res., 11, 972-981.
[Bandiera 2014] Bandiera, T.; Ponzano, S.; Piomelli, D. Advances in the discovery of N-acylethanolamine acid amidase inhibitors (2014), Pharmacol. Res., 86, 11-17.
[Li 2012] Li, Y.; Yang, L.; Chen, L.; Zhu, C.; Huang, R.; Zheng, X.; Qiu, Y.; Fu, J. Design and synthesis of potent N-acylethanolamine-hydrolyzing acid amidase (NAAA) inhibitor as anti-inflammatory compounds (2012), PLoS ONE, 7, e43023.
[West 2012b] West, J.M.; Zvonok, N.; Whitten, K.M.; Vadivel, S.K.; Bowman, A.L.; Makriyannis, A. Biochemical and mass spectrometric characterization of human N-acylethanolamine-hydrolyzing acid amidase inhibition (2012), PLoS ONE, 7, e43877.
[Ribeiro 2015] Ribeiro, A.; Pontis, S.; Mengatto, L.; Armirotti, A.; Chiurchiu, V.; Capurro, V.; Fiasella, A.; Nuzzi, A.; Romeo, E.; Moreno-Sanz, G.; Maccarrone, M.; Reggiani, A.; Tarzia, G.; Mor, M.; Bertozzi, F.; Bandiera, T.; Piomelli, D. A potent systemically active N-acylethanolamine acid amidase inhibitor that suppresses inflammation and human macrophage activation (2015), ACS Chem. Biol., 10, 1838-1846 .
[Romeo 2015] Romeo, E.; Ponzano, S.; Armirotti, A.; Summa, M.; Bertozzi, F.; Garau, G.; Bandiera, T.; Piomelli, D. Activity-based probe for N-acylethanolamine acid amidase (2015), ACS Chem. Biol., 10, 2057-2064 .
[Sakura 2016] Sakura, Y.; Tsuboi, K.; Uyama, T.; Zhang, X.; Taoka, R.; Sugimoto, M.; Kakehi, Y.; Ueda, N. A quantitative study on splice variants of N-acylethanolamine acid amidase in human prostate cancer cells and other cells (2016), Biochim. Biophys. Acta, 1861, 1951-1958 .
[Vago 2017] Vago, R.; Bettiga, A.; Salonia, A.; Ciuffreda, P.; Ottria, R. Development of new inhibitors for N-acylethanolamine-hydrolyzing acid amidase as promising tool against bladder cancer (2017), Bioorg. Med. Chem., 25, 1242-1249 .
[Petracca 2017] Petracca, R.; Romeo, E.; Baggelaar, M.P.; Artola, M.; Pontis, S.; Ponzano, S.; Overkleeft, H.S.; van der Stelt, M.; Piomelli, D. Novel activity-based probes for N-acylethanolamine acid amidase (2017), Chem. Commun. (Camb.), 53, 11810-11813 .
[Li 2017] Li, Y.; Chen, Q.; Yang, L.; Li, Y.; Zhang, Y.; Qiu, Y.; Ren, J.; Lu, C. Identification of highly potent N-acylethanolamine acid amidase (NAAA) inhibitors optimization of the terminal phenyl moiety of oxazolidone derivatives (2017), Eur. J. Med. Chem., 139, 214-221 .
[Zhou 2019a] Zhou, P.; Xiang, L.; Zhao, D.; Ren, J.; Qiu, Y.; Li, Y. Synthesis, biological evaluation, and structure activity relationship (SAR) study of pyrrolidine amide derivatives as N-acylethanolamine acid amidase (NAAA) inhibitors (2019), MedChemComm, 10, 252-262 .
[Sagheddu 2019] Sagheddu, C.; Scherma, M.; Congiu, M.; Fadda, P.; Carta, G.; Banni, S.; Wood, J.T.; Makriyannis, A.; Malamas, M.S.; Pistis, M. Inhibition of N-acylethanolamine acid amidase reduces nicotine-induced dopamine activation and reward (2019), Neuropharmacology, 144, 327-336 .
[Zhou 2019b] Zhou, P.; Xiang, L.; Yang, Y.; Wu, Y.; Hu, T.; Liu, X.; Lin, F.; Xiu, Y.; Wu, K.; Lu, C.; Ren, J.; Qiu, Y.; Li, Y. N-Acylethanolamine acid amidase (NAAA) inhibitor F215 as a novel therapeutic agent for osteoarthritis (2019), Pharmacol. Res., 145, 104264 .
[Gorelik 2018] Gorelik, A.; Gebai, A.; Illes, K.; Piomelli, D.; Nagar, B. Molecular mechanism of activation of the immunoregulatory amidase NAAA (2018), Proc. Natl. Acad. Sci. USA, 115, E10032-E10040 .